Organism: Clostridium kluyveri DSM 555
Source: RegPrecise 3
Regulator type: RNA regulatory element
Size: 9 genes in 3 operons
Method: comparative genomics reconstruction; positions are relative to the first gene's start codon

Regulated operons:
- trpE-trpG-trpD-trpC-trpF-trpB-trpA. Element: TAAATCCTATGAGCA... at -366 (score 89.9). Genes: trpE (CKL_1274): Anthranilate synthase, aminase component (EC 4.1.3.27) # TrpAa; trpG (CKL_1275): Anthranilate synthase, amidotransferase component (EC 4.1.3.27) @ Para-aminobenzoate synthase, amidotransferase component (EC 2.6.1.85) # TrpAb@PabAb; trpD (CKL_1276): Anthranilate phosphoribosyltransferase (EC 2.4.2.18); trpC (CKL_1277): Indole-3-glycerol phosphate synthase (EC 4.1.1.48); trpF (CKL_1278): Phosphoribosylanthranilate isomerase (EC 5.3.1.24); trpB (CKL_1279): Tryptophan synthase beta chain (EC 4.2.1.20); trpA (CKL_1280): Tryptophan synthase alpha chain (EC 4.2.1.20).
- trpB2. Element: AAATAAACTGATGAA... at -316 (score 110). Genes: trpB2 (CKL_3062): Tryptophan synthase beta chain like (EC 4.2.1.20).
- trpP. Element: TAAATCCTTTGACGA... at -314 (score 99.6). Genes: trpP (CKL_0804): Substrate-specific component TrpP of tryptophan ECF transporter.

Regulon: T-box(Trp) regulon
Biological process: Amino acid metabolism
Effector: Trp-tRNA
Regulator family: RF00230
Regulog: T-box(Trp) - Clostridiaceae
